Relations of Homo sapiens CD177 in Comparative Toxicogenomics Database, through Pathway Commons

CD177 is affected by Arsenic Trioxide [PMID 20458559]; N(alpha)-methyl-L-tryptophan [PMID 31054353]; aristolochic acid A [PMID 33212167]; benzo[a]pyrene [PMID 27901495]; ethylparaben [PMID 37690743]; lipopolysaccharide [PMID 18192897]; methamphetamine [PMID 25290377]; valproic acid [PMID 23527032].